MNXR148453: Acylamide amidohydrolase AmiE

Reaction: NH4(+) + a monocarboxylate = a monocarboxylic acid amide + H2O
Not balanced or not checked.
Compounds:
- NH4(+) (MNXM729302; chebi:28938), H4N, charge 1, SMILES [H][N+]([H])([H])[H]
- a monocarboxylate (MNXM739619; metacycM:Monocarboxylates), CO2*, charge -1, SMILES [*]C(=O)[O-]
- a monocarboxylic acid amide (MNXM731271; metacycM:Monocarboxylic-Acid-Amides), CH2NO*, charge 0, SMILES [*]C(N)=O
- H2O (WATER; mnx:WATER), H2O, charge 0, SMILES [H]O[H]
EC numbers: 3.5.1.4 (amidase)

The same reaction in each source database:
- MetaCyc AMIDASE-RXN (Acylamide amidohydrolase AmiE): a monocarboxylic acid amide + H2O => a monocarboxylate + ammonium
